Olr1 (MGI:MGI:1261434)
Organism: Mus musculus
Type: Gene Ontology causal activity model

Annotated activities:
- Olr1 has low-density lipoprotein particle receptor activity [direct assay: PMID 9588202]
Other statements:
- Olr1 (located in extrinsic component of plasma membrane) [author statement supported by traceable reference: PMID 9588202]
- Olr1 (part of signaling receptor complex) [sequence orthology: PMID 23382219]